5-oxoprolinase (ATP-hydrolysing)
KEGG ortholog K01469
Symbol: OPLAH, OXP1, oplAH
EC: 3.5.2.9

Reactions catalysed
  ATP + 5-Oxoproline + 2 H2O <=> ADP + Orthophosphate + L-Glutamate (R00251)

Pathways
  Glutathione metabolism (map00480)
  Metabolic pathways (map01100)

Diseases
  5-Oxoprolinase deficiency (H02313)

Functional classification
  Enzymes > 3. Hydrolases > 3.5  Acting on carbon-nitrogen bonds, other than peptide bonds > 3.5.2  In cyclic amides > 3.5.2.9  5-oxoprolinase (ATP-hydrolysing)

Genes in model organisms
  Homo sapiens (human): OPLAH
  Mus musculus (house mouse): Oplah
  Drosophila melanogaster (fruit fly): CG4752
  Caenorhabditis elegans (nematode): Y38F2AR.12
  Saccharomyces cerevisiae (budding yeast): OXP1
  Arabidopsis thaliana (thale cress): OXP1
  Rattus norvegicus (rat): Oplah
  Danio rerio (zebrafish): oplah
  Schizosaccharomyces pombe (fission yeast): SPOM_SPAC11D3.15, SPOM_SPAC11D3.14C
  Oryza sativa japonica (Japanese rice): 9270353
  Mycobacterium tuberculosis H37Rv: oplA
  Synechocystis sp. PCC 6803: slr0697

Cross-references
  GO: 0017168

References
  Ohkama-Ohtsu N et al. A gamma-glutamyl transpeptidase-independent pathway of glutathione catabolism to glutamate via 5-oxoproline in Arabidopsis. Plant Physiol 148:1603-13 (2008) doi:10.1104/pp.108.125716
  Kumar A and Bachhawat AK. OXP1/YKL215c encodes an ATP-dependent 5-oxoprolinase in Saccharomyces cerevisiae: functional characterization, domain structure and identification of actin-like ATP-binding motifs in eukaryotic 5-oxoprolinases. FEMS Yeast Res 10:394-401 (2010) doi:10.1111/j.1567-1364.2010.00619.x
